Receptor: LILRA5
Organism: Homo sapiens
Protein name: Leukocyte immunoglobulin-like receptor subfamily A member 5

Ligands in cell-cell communication lists:
- LY6G6F (Lymphocyte antigen 6 complex locus protein G6f): listed by Cellinker (via LIANA), NicheNet v2
- MPZ (Myelin protein P0): listed by Cellinker (via LIANA), NicheNet v2
- IZUMO1 (Izumo sperm-egg fusion protein 1): listed by NicheNet v2
- LILRB1 (Leukocyte immunoglobulin-like receptor subfamily B member 1): listed by Cellinker (via LIANA)